An enzyme

Reaction
UTP + RNAn = diphosphate + RNAn+1

Reactions in KEGG
UTP + RNA <=> Diphosphate + RNA (R00443)

Substrates
UTP; RNAn

Products
diphosphate; RNAn+1

The enzyme described above: RNA uridylyltransferase
EC 2.7.7.52
Class: Transferases > Transferring phosphorus-containing groups > Nucleotidyltransferases
Systematic name: UTP:RNA uridylyltransferase
Also called: terminal uridylyltransferase; TUT

Comment
The enzyme requires an oligoribonucleotide or polyribonucleotide with a free terminal 3'-OH as a primer.

Orthologs
speckle targeted PIP5K1A-regulated poly(A) polymerase (TUT1, K18709): human TUT1
terminal uridylyltransferase (TUT, K13291): human TUT4, TUT7

History
EC 2.7.7.52 created 1983

References
Zabel P et al. Terminal uridylyl transferase of Vigna unguiculata: purification and characterization of an enzyme catalyzing the addition of a single UMP residue to the 3'-end of an RNA primer. Nucleic Acids Res 9:2433-53 (1981) PMID:6269049
